Organism: Homo sapiens
Source: DisGeNet, disease

Members (12):
1. CSF1R, DPYD, EIF2B1, EIF2B2, EIF2B3, EIF2B4, EIF2B5, MTHFR, MTR, SCP2, SPP1, TCN2

Category: Childhood Ataxia with Central Nervous System Hypomyelinization